Protoporphyrin-IX biosynthesis in Listeria monocytogenes serotype 4a (strain HCC23)

Class: Porphyrin-containing compound metabolism

Sub-pathway: 5-aminolevulinate from L-glutamyl-tRNA(Glu)
Step 1 of 2: Glutamyl-tRNA reductase, gene hemA (LMHCC_1012), UniProt B8DHJ1, EC 1.2.1.70
  (S)-4-amino-5-oxopentanoate + tRNA(Glu) + NADP(+) = L-glutamyl-tRNA(Glu) + NADPH + H(+) [RHEA:12344]
  Function: Catalyzes the NADPH-dependent reduction of glutamyl-tRNA(Glu) to glutamate 1-semialdehyde (GSA).
  Evidence for the pathway: by sequence model
Step 2 of 2: Glutamate-1-semialdehyde 2,1-aminomutase 1, gene hemL1 (LMHCC_0879), UniProt B8DFN7, EC 5.4.3.8
  (S)-4-amino-5-oxopentanoate = 5-aminolevulinate [RHEA:14265]
  Cofactors: pyridoxal 5'-phosphate
  Location: Cytoplasm
  Evidence for the pathway: by sequence model
Step 2 of 2: Glutamate-1-semialdehyde 2,1-aminomutase 2, gene hemL2 (LMHCC_1016), UniProt B8DHJ5, EC 5.4.3.8
  (S)-4-amino-5-oxopentanoate = 5-aminolevulinate [RHEA:14265]
  Cofactors: pyridoxal 5'-phosphate
  Location: Cytoplasm
  Evidence for the pathway: by sequence model

Sub-pathway: coproporphyrinogen-III from 5-aminolevulinate
Step 2 of 4: Porphobilinogen deaminase, gene hemC (LMHCC_1013), UniProt B8DHJ2, EC 2.5.1.61
  4 porphobilinogen + H2O = hydroxymethylbilane + 4 NH4(+) [RHEA:13185]
  Cofactors: dipyrromethane
  Function: Tetrapolymerization of the monopyrrole PBG into the hydroxymethylbilane pre-uroporphyrinogen in several discrete steps.
  Evidence for the pathway: by sequence model
Step 4 of 4: Uroporphyrinogen decarboxylase, gene hemE (LMHCC_0330), UniProt B8DF98, EC 4.1.1.37
  uroporphyrinogen III + 4 H(+) = coproporphyrinogen III + 4 CO2 [RHEA:19865]
  Location: Cytoplasm
  Evidence for the pathway: by sequence model
